Lipoprotein biosynthesis (signal peptide cleavage) in Shigella boydii serotype 4 (strain Sb227)

Class: Protein modification

Member: Lipoprotein signal peptidase, gene lspA (SBO_0026), UniProt Q326J6, EC 3.4.23.36
  Release of signal peptides from bacterial membrane prolipoproteins. Hydrolyzes -Xaa-Yaa-Zaa-|-(S,diacylglyceryl)Cys-, in which Xaa is hydrophobic (preferably Leu), and Yaa (Ala or Ser) and Zaa (Gly or Ala) have small, neutral side chains.
  Location: Cell inner membrane; Multi-pass membrane protein
  Evidence for the pathway: by sequence model
